# adhesion G protein-coupled receptor E3
KEGG ortholog K08444
Symbol: ADGRE3, EMR3

[Functional classification]
- KEGG Orthology (KO) > Brite Hierarchies > Protein families: metabolism > Peptidases and inhibitors
- KEGG Orthology (KO) > Brite Hierarchies > Protein families: signaling and cellular processes > G protein-coupled receptors
- Peptidases and inhibitors > Mixed peptidases > Family P2
- G protein-coupled receptors > Adhesion receptor family > EGF-like module-containing mucin-like hormone receptor-like (EMR)

[Genes in model organisms]
- Homo sapiens (human): ADGRE3
- Danio rerio (zebrafish): adgre13, 103909395, adgre10

[References]
- Stacey M et al. Human epidermal growth factor (EGF) module-containing mucin-like hormone receptor 3 is a new member of the EGF-TM7 family that recognizes a ligand on human macrophages and activated neutrophils. J Biol Chem 276:18863-70 (2001) doi:10.1074/jbc.M101147200
